Curated chemical-gene interactions, Comparative Toxicogenomics Database
Organism: organism not stated

Interactions in context:
- [XDH protein co-treated with Xanthine] results in increased reduction of the compound (PMID 14738912)

Compound: adenosine diphosphate-ferric chelate (MeSH C029936)
